Activation of STAT3 in KSHV-infected endothelial cells
A Central Role for STAT3 in Gammaherpesvirus-Life Cycle and -Diseases. Xiaofan Li, et al. Front Microbiol. 2016;7:1052. PMC4937026, F4

Activation of STAT3 in KSHV-infected endothelial cells. KSHV binding/entry into endothelial cells rapidly phosphorylates STAT3 at Y705 through Janus kinases. STAT3 can also be phosphorylated at S727 by the activities of viral Kaposin B through cellular MK2. Simultaneously, phosphorylation of cellular KAP1 by MK2 releases STAT3 from KAP1-mediated repression. Additionally, ROS, the alternate complement pathway and KSHV gene products such as vGPCR, vIL6 and miRNAs can also mediate phosphorylation of STAT3 at Y705.

Text mining of the figure suggests these Homo sapiens genes: CD59, CD55, JAK2, SH3BGR, STAT3
